Riboflavin Metabolism in Klebsiella pneumoniae subsp. pneumoniae MGH 78578
Subsystem of iYL1228, a genome-scale metabolic model of Klebsiella pneumoniae subsp. pneumoniae MGH 78578. It holds 1 reaction and 1 gene.

1. Pyrimidine phosphatase, EC 3.1.3.104, 3.1.3.-
   5-Amino-6-(5'-phosphoribitylamino)uracil + H2O => 4-(1-D-Ribitylamino)-5-aminouracil + Phosphate  (cytosol)
   Genes: aceK